Molecular mechanisms of the effects of ATL against GBM
Alantolactone suppresses the metastatic phenotype and induces the apoptosis of glioblastoma cells by targeting LIMK kinase activity and activating the cofilin/G-actin signaling cascade. Xun Wang, et al. Int J Mol Med. 2021 May;47(5):68. PMC7952248, F8

Schematic diagram of the molecular mechanisms of the effects of ATL against GBM. ATL may activate cofilin through targeted inhibition of LIMK enzyme activity. It can up-regulate the ratio of G/F actin and inhibit the migration and invasion of GBM cells. Activated cofilin and G-actin can be co-transferred to the mitochondria to initiate mitochondrial/cytochrome c pathway and induce apoptosis. GBM, gliobastoma; ATL, alantolactone; LIMK, LIM kinase; MMP, matrix metalloproteinase.
